# SahR regulon

Organism: Alcanivorax borkumensis SK2
Source: RegPrecise 3
Regulator type: Transcription factor
Regulation mode: repressor
Size: 4 genes in 1 operons
Method: comparative genomics reconstruction; positions are relative to the first gene's start codon

Regulated operons:
- sahR-metK-ahcY-metF. Site: ATATCAATTTATTTTGATTT at -49 (score 5.9). Genes: sahR (ABO_2616): Transcriptional regulator of methionine metabolism, ArsR family; metK (ABO_2617): S-adenosylmethionine synthetase (EC 2.5.1.6); ahcY (ABO_2618): Adenosylhomocysteinase (EC 3.3.1.1); metF (ABO_2619): 5,10-methylenetetrahydrofolate reductase (EC 1.5.1.20).

Biological process: Methionine metabolism
Effector: S-adenosylhomocysteine
Regulator family: ArsR
Regulator locus tag: ABO_2616
Regulog: SahR - Oceanospirillales/Alteromonadales
